Caption: Proposed biosynthetic pathway of GAs from DHT in G. sessile mycelium. T and P represent fold changes in transcriptome and proteome, respectively; HexPPS, hexaprenyl diphosphate synthase; TvTS, talaromyces verruculosus talaropentaene synthase; MpMS, macrophomina phaseolina macrophomene synthase; CgCS, colletotrichum gloeosporioides colleterpenol synthase
Paper: Biotransformation of triterpenoid ganoderic acids from exogenous diterpene dihydrotanshinone I in the cultures of Ganoderma sessile. Xinwei Wang, et al. Microb Cell Fact. 2023;22:139. PMC10375632, F8
Pathway figure: Biotransformation of triterpenoid ganoderic acids from exogenous diterpene dihydrotanshinone I in the cultures of Ganoderma sessile
